PLK3 (polo like kinase 3)
Homo sapiens, iPTMnet

Substrates (phosphorylation sites) (15):
- PLK3 (polo like kinase 3): T348 (neXtProt); PMID 18413330, 19103756, 9353331
- TP53 (tumor protein p53): S20 (HPRD); S20 (neXtProt); S20 (SIGNOR); S20 (UniProt); PMID 10673501, 11551930, 11709713, 12242661, 12548019, 11447225, 10570149
- JUN (Jun proto-oncogene, AP-1 transcription factor subunit): S63 (neXtProt); S73 (neXtProt); S63 (SIGNOR); S73 (SIGNOR); S63 (UniProt); S73 (UniProt); PMID 17804415, 18650425, 21296815, 14739463
- CDC25C (cell division cycle 25C): S216 (HPRD); S191 (neXtProt); S198 (neXtProt); S216 (neXtProt); S191 (SIGNOR); S198 (SIGNOR); S191 (UniProt); S198 (UniProt); PMID 10557092, 11333986, 11551930, 20068231, 9278512, 9543386, 14968113
- HSP90AB1 (heat shock protein 90 alpha family class B member 1): S718 (UniProt); PMID 22828320
- PTEN (phosphatase and tensin homolog): S370 (neXtProt); T366 (neXtProt); S370 (SIGNOR); T366 (SIGNOR); S370 (UniProt); T366 (UniProt); PMID 20940307, 11035045, 12297295
- VRK1 (VRK serine/threonine kinase 1): S342 (HPRD); S342 (neXtProt); S342 (SIGNOR); S342 (UniProt); PMID 19103756, 20068231
- BCL2L1 (BCL2 like 1): S49 (neXtProt); S49 (SIGNOR); S49 (UniProt); PMID 21840391, 21336504
- SNCA (synuclein alpha): S129 (neXtProt); S129 (SIGNOR); PMID 19889641
- CDC25A (cell division cycle 25A): S513 (neXtProt); S519 (neXtProt); T80 (SIGNOR); S513 (UniProt); S519 (UniProt); PMID 21376736, 18167338
- HIF1A (hypoxia inducible factor 1 subunit alpha): S576 (neXtProt); S657 (neXtProt); S576 (SIGNOR); S657 (SIGNOR); S576 (UniProt); S657 (UniProt); PMID 20889502, 18519666
- SNCB (synuclein beta): S118 (neXtProt); S118 (SIGNOR); PMID 19889641
- TOP2A (DNA topoisomerase II alpha): T1343 (neXtProt); T1343 (SIGNOR); T1343 (UniProt); PMID 18062778, 17081983
- ATF2 (activating transcription factor 2): T71 (neXtProt); T69 (SIGNOR); T71 (SIGNOR); T71 (UniProt); PMID 21098032, 21296815, 20068231, 12110590
- CHEK2 (checkpoint kinase 2): T68 (HPRD); S62 (neXtProt); S73 (neXtProt); S62 (UniProt); S73 (UniProt); PMID 10973490, 11901158, 12242661, 12493754, 16481012, 21376736
